CPD-538 (cpd24570) in ModelSEED biochemistry

formula C5H13N2O6P, charge 0, mass 228.0; SMILES [NH3+]CCOP(=O)([O-])OCC([NH3+])C(=O)[O-]; InChIKey UQDJGEHQDNVPGU-UHFFFAOYSA-N

Synonyms: a serine phosphoethanolamine

MetaCyc CPD-538

Consumed in:
- H2O + CPD-538 => L-Serine + H+ + Phosphoethanolamine (rxn17862, EC 3.1.4.13)
- H2O + CPD-538 => H+ + Phosphoethanolamine + Serines (rxn41645, EC 3.1.4.13)